Organism: Homo sapiens
General function: Involved in actin binding
Specific function: Troponin I is the inhibitory subunit of troponin, the thin filament regulatory complex which confers calcium-sensitivity to striated muscle actomyosin ATPase activity
Domains: Troponin (PF00992)

Pathways
Acebutolol Action Pathway (SMP00296); Alprenolol Action Pathway (SMP00297); Amiodarone Action Pathway (SMP00665); Amlodipine Action Pathway (SMP00376); Arbutamine Action Pathway (SMP00664); Atenolol Action Pathway (SMP00298); Betaxolol Action Pathway (SMP00299); Bevantolol Action Pathway (SMP00668); Bisoprolol Action Pathway (SMP00300); Bopindolol Action Pathway (SMP00657); Bupranolol Action Pathway (SMP00670); Carteolol Action Pathway (SMP00658); Carvedilol Action Pathway (SMP00367); Diltiazem Action Pathway (SMP00359); Disopyramide Action Pathway (SMP00325); Dobutamine Action Pathway (SMP00662); Epinephrine Action Pathway (SMP00661); Esmolol Action Pathway (SMP00301); Felodipine Action Pathway (SMP00377); Flecainide Action Pathway (SMP00331); Fosphenytoin (Antiarrhythmic) Action Pathway (SMP00326); Ibutilide Action Pathway (SMP00332); Isoprenaline Action Pathway (SMP00663); Isradipine Action Pathway (SMP00378); Labetalol Action Pathway (SMP00368); Levobunolol Action Pathway (SMP00666); Lidocaine (Antiarrhythmic) Action Pathway (SMP00328); Metipranolol Action Pathway (SMP00667); Metoprolol Action Pathway (SMP00302); Mexiletine Action Pathway (SMP00329); Muscle/Heart Contraction (SMP00588); Nadolol Action Pathway (SMP00303); Nebivolol Action Pathway (SMP00366); Nifedipine Action Pathway (SMP00379); Nimodipine Action Pathway (SMP00380); Nisoldipine Action Pathway (SMP00381); Nitrendipine Action Pathway (SMP00382); Oxprenolol Action Pathway (SMP00304); Penbutolol Action Pathway (SMP00305); Phenytoin (Antiarrhythmic) Action Pathway (SMP00327); Pindolol Action Pathway (SMP00306); Practolol Action Pathway (SMP00669); Procainamide (Antiarrhythmic) Action Pathway (SMP00324); Propranolol Action Pathway (SMP00307); Quinidine Action Pathway (SMP00323); Sotalol Action Pathway (SMP00660); Timolol Action Pathway (SMP00659); Tocainide Action Pathway (SMP00330); Verapamil Action Pathway (SMP00375)

Associated metabolites
Calcium

References
PMID 14702039, PMID 15489334, PMID 16710414, PMID 17974005, PMID 2365354, PMID 8144655

Protein: Troponin I, slow skeletal muscle (gene TNNI1, UniProt P19237, HMDBP08059, locus 1q31.3); also called Troponin I, slow-twitch isoform